KRT38: pathway-derived functional interactions
Reactome functional interaction network. Organism: Homo sapiens.

- KRT38 is functionally linked, without direction, to [same complex, shared input] KRT1, KRT2, KRT3, KRT4, KRT5, KRT6A, KRT6B, KRT6C, KRT7, KRT71, KRT72, KRT73, KRT74, KRT75, KRT76, KRT77, KRT78, KRT79, KRT8, KRT80, KRT81, KRT82, KRT83, KRT84, KRT85, KRT86.